Organism: Pectobacterium atrosepticum (strain SCRI 1043 / ATCC BAA-672) (Erwinia carotovora subsp. atroseptica)

Sub-pathway: N-acetyl-alpha-D-glucosamine 1-phosphate from alpha-D-glucosamine 6-phosphate (route II)
Step 2 of 2: Bifunctional protein GlmU, gene glmU (ECA4509), UniProt Q6CYJ8, EC 2.7.7.23, 2.3.1.157
  alpha-D-glucosamine 1-phosphate + acetyl-CoA = N-acetyl-alpha-D-glucosamine 1-phosphate + CoA + H(+) [RHEA:13725]
  N-acetyl-alpha-D-glucosamine 1-phosphate + UTP + H(+) = UDP-N-acetyl-alpha-D-glucosamine + diphosphate [RHEA:13509]
  Cofactors: Mg(2+)
  Location: Cytoplasm
  Function: Catalyzes the last two sequential reactions in the de novo biosynthetic pathway for UDP-N-acetylglucosamine (UDP-GlcNAc). The C-terminal domain catalyzes the transfer of acetyl group from acetyl coenzyme A to glucosamine-1-phosphate (GlcN-1-P) to produce N-acetylglucosamine-1-phosphate (GlcNAc-1-P), which is converted into UDP-GlcNAc by the transfer of uridine 5-monophosphate (from uridine 5-triphosphate), a reaction catalyzed by the N-terminal domain.
  Evidence for the pathway: by sequence model

Sub-pathway: UDP-N-acetyl-alpha-D-glucosamine from N-acetyl-alpha-D-glucosamine 1-phosphate
Step 1 of 1: Bifunctional protein GlmU, gene glmU (ECA4509), UniProt Q6CYJ8, EC 2.7.7.23, 2.3.1.157
  alpha-D-glucosamine 1-phosphate + acetyl-CoA = N-acetyl-alpha-D-glucosamine 1-phosphate + CoA + H(+) [RHEA:13725]
  N-acetyl-alpha-D-glucosamine 1-phosphate + UTP + H(+) = UDP-N-acetyl-alpha-D-glucosamine + diphosphate [RHEA:13509]
  Cofactors: Mg(2+)
  Location: Cytoplasm
  Evidence for the pathway: by sequence model

Pathway: UDP-N-acetyl-alpha-D-glucosamine biosynthesis (nucleotide-sugar biosynthesis) in Pectobacterium atrosepticum (strain SCRI 1043 / ATCC BAA-672) (Erwinia carotovora subsp. atroseptica).
